MNXR95936: L-arabinose transport via proton symport

Reaction: PMF (MNXM01) [side 1] + aldehydo-L-arabinose (MNXM734859) [side 1] = PMF (MNXM01) [side 2] + aldehydo-L-arabinose (MNXM734859) [side 2]
Mass and charge balanced. Transport between compartments.
Compounds:
- PMF (MNXM01; mnx:PMF), H, charge 1, SMILES [H+]
- aldehydo-L-arabinose (MNXM734859; chebi:6182), C5H10O5, charge 0, SMILES O=C[C@H](O)[C@@H](O)[C@@H](O)CO

The same reaction in each source database:
- BiGG ARBt2r (L-arabinose transport via proton symport): L-Arabinose [cytosol] + H+ [cytosol] = L-Arabinose [extracellular] + H+ [extracellular]
- BiGG ARBt2rpp (L-arabinose transport via proton symport (periplasm)): L-Arabinose [cytosol] + H+ [cytosol] = L-Arabinose [periplasm] + H+ [periplasm]
- MetaCyc TRANS-RXN-10 (arabinose:proton symport): H+ [outside] + L-arabinose [outside] <=> H+ [inside] + L-arabinose [inside]
- ModelSEED rxn46328 (arabinose:proton symport): H+ [outside] + L-ARABINOSE [outside] = H+ [inside] + L-ARABINOSE [inside]
